One subsystem of Szappanos2011_GeneticInteractionNetwork_YeastMetabolism (BioModels MODEL1107190000), a genome-scale metabolic model of Saccharomyces cerevisiae: 44 reactions and 35 genes.

1. aldehyde dehydrogenase phenylacetaldehyde NAD, EC 1.2.1.39
   H2O + NAD+ + Phenylacetaldehyde → 2 H + Nicotinamide adenine dinucleotide reduced + Phenylacetic acid  (cytosol)
   Genes: ALD2 or ALD3

2. aldehyde dehydrogenase indole 3 acetaldehyde NAD mitochondrial, EC 1.2.1.3
   H2O + Indole 3 acetaldehyde + NAD+ → 2 H + Indole 3 acetate + Nicotinamide adenine dinucleotide reduced  (mitochondria)
   Genes: ALD4

3. aldehyde dehydrogenase indole 3 acetaldehyde NADP mitochondrial, EC 1.2.1.5
   H2O + Indole 3 acetaldehyde + NADP+ → 2 H + Indole 3 acetate + Nicotinamide adenine dinucleotide phosphate reduced  (mitochondria)
   Genes: ALD4 or ALD5

4. amidase, EC 3.5.1.4
   H2O + 2 Phenylacetamide → Ammonium + Phenylacetic acid  (cytosol)
   Genes: AMD2

5. amidase, EC 3.5.1.4
   H2O + Indole 3 acetamide → Indole 3 acetate + Ammonium  (cytosol)
   Genes: AMD2

6. catalase, EC 1.11.1.6
   2 Hydrogen peroxide → 2 H2O + O2  (cytosol)
   Genes: CTT1

7. catalase A peroxisomal, EC 1.11.1.6
   2 Hydrogen peroxide → 2 H2O + O2  (peroxisome)
   Genes: CTA1

8. 3 deoxy D arabino heptulosonate 7 phosphate synthetase, EC 4.1.2.15
   D Erythrose 4 phosphate + H2O + Phosphoenolpyruvate → 2 Dehydro 3 deoxy D arabino heptonate 7 phosphate + Phosphate  (cytosol)
   Genes: ARO4 or ARO3

9. 3 dehydroquinate synthase, EC 4.2.3.4
   2 Dehydro 3 deoxy D arabino heptonate 7 phosphate → 3 Dehydroquinate + Phosphate  (cytosol)
   Genes: ARO1

10. 3 dehydroquinate dehydratase irreversible, EC 4.2.1.10
   3 Dehydroquinate → 3 Dehydroshikimate + H2O  (cytosol)
   Genes: ARO1

11. shikimate dehydrogenase, EC 1.1.1.25
   3 Dehydroshikimate + H + Nicotinamide adenine dinucleotide phosphate reduced → NADP+ + Shikimate  (cytosol)
   Genes: ARO1

12. shikimate kinase, EC 2.7.1.71
   ATP + Shikimate → ADP + H + Shikimate 5 phosphate  (cytosol)
   Genes: ARO1

13. 3 phosphoshikimate 1 carboxyvinyltransferase irreversible, EC 2.5.1.19
   Phosphoenolpyruvate + Shikimate 5 phosphate → 5 O 1 Carboxyvinyl 3 phosphoshikimate + Phosphate  (cytosol)
   Genes: ARO1

14. chorismate synthase, EC 4.2.3.5
   5 O 1 Carboxyvinyl 3 phosphoshikimate → chorismate + Phosphate  (cytosol)
   Genes: ARO2

15. chorismate mutase, EC 5.4.99.5
   chorismate → Prephenate  (cytosol)
   Genes: ARO7

16. prephenate dehydrogenase, EC 1.3.1.12
   NAD+ + Prephenate → 3 4 Hydroxyphenyl pyruvate + CO2 + Nicotinamide adenine dinucleotide reduced  (cytosol)

17. 4 Hydroxyphenylpyruvateoxygen oxidoreductase, EC 1.13.11.27
   3 4 Hydroxyphenyl pyruvate + O2 → CO2 + Homogentisate  (cytosol)

18. Homogentisateoxygen 1 2 oxidoreductase decyclizing, EC 1.13.11.5
   Homogentisate + O2 → 4 Maleylacetoacetate + H  (cytosol)

19. maleylacetoacetate isomerase, EC 5.2.1.2
   4 Maleylacetoacetate → 4 Fumarylacetoacetate  (cytosol)

20. fumarylacetoacetase, EC 3.7.1.2
   4 Fumarylacetoacetate + H2O → Acetoacetate + Fumarate + H  (cytosol)

21. tyrosine transaminase irreversible, EC 2.6.1.5
   3 4 Hydroxyphenyl pyruvate + L Glutamate → 2 Oxoglutarate + L Tyrosine  (cytosol)
   Genes: ARO8 or ARO9 or AAT2

22. phenylalanine transaminase, EC 2.6.1.58
   2 Oxoglutarate + L Phenylalanine ⇌ L Glutamate + Phenylpyruvate  (cytosol)
   Genes: ARO9 or ARO8

23. tryptophan transaminase, EC 2.6.1.27
   2 Oxoglutarate + L Tryptophan ⇌ L Glutamate + Indolepyruvate  (cytosol)
   Genes: ARO8 or ARO9

24. Indole 3 pyruvate decarboxylase, EC 4.1.1.74
   H + Indolepyruvate ⇌ CO2 + Indole 3 acetaldehyde  (cytosol)
   Genes: PDC5 or PDC1 or PDC6 or ARO10

25. aldehyde dehydrogenase indole 3 acetaldehyde NADP, EC 1.2.1.5
   H2O + Indole 3 acetaldehyde + NADP+ → 2 H + Indole 3 acetate + Nicotinamide adenine dinucleotide phosphate reduced  (cytosol)
   Genes: ALD6

26. L tyrosine N formyltransferase, EC 2.1.2.3
   10 Formyltetrahydrofolate + L Tyrosine → N Formyl L tyrosine + H + 5 6 7 8 Tetrahydrofolate  (cytosol)
   Genes: DIT1

27. N formyltyrosine oxidase
   2 N Formyl L tyrosine + H + Nicotinamide adenine dinucleotide phosphate reduced → N N bisformyl dityrosine + NADP+  (cytosol)
   Genes: DIT2 and NCP1

28. prephenate dehydrogenase NADP, EC 1.3.1.13
   NADP+ + Prephenate → 3 4 Hydroxyphenyl pyruvate + CO2 + Nicotinamide adenine dinucleotide phosphate reduced  (cytosol)
   Genes: TYR1

29. prephenate dehydratase, EC 4.2.1.51
   H + Prephenate → CO2 + H2O + Phenylpyruvate  (cytosol)
   Genes: PHA2

30. 2 deoxy D arabino heptulosonate 7 phosphate synthetase mitochondrial, EC 4.1.2.15
   D Erythrose 4 phosphate + H2O + Phosphoenolpyruvate → 2 Dehydro 3 deoxy D arabino heptonate 7 phosphate + Phosphate  (mitochondria)
   Genes: ARO3

31. diamine transaminase, EC 2.6.1.29
   Acetyl CoA + Spermine → N1 Acetylspermine + CoA + H  (cytosol)

32. Spermidine acetyltransferase, EC 2.3.1.57
   Acetyl CoA + Spermidine → N1 Acetylspermidine + CoA + H  (cytosol)

33. tyrosine transaminase irreversible mitochondrial, EC 2.6.1.5
   3 4 Hydroxyphenyl pyruvate + L Glutamate → 2 Oxoglutarate + L Tyrosine  (mitochondria)
   Genes: AAT1

34. tyrosine transaminase irreversible peroxisomal, EC 2.6.1.5
   3 4 Hydroxyphenyl pyruvate + L Glutamate → 2 Oxoglutarate + L Tyrosine  (peroxisome)
   Genes: AAT2

35. 3 hydroxyanthranilate 3 4 dioxygenase, EC 1.13.11.6
   3 Hydroxyanthranilate + O2 → 2 Amino 3 carboxymuconate semialdehyde + H  (cytosol)
   Genes: BNA1

36. anthranilate phosphoribosyltransferase, EC 2.4.2.18
   Anthranilate + 5 Phospho alpha D ribose 1 diphosphate → Diphosphate + N 5 Phospho D ribosyl anthranilate  (cytosol)
   Genes: TRP4

37. phosphoribosylanthranilate isomerase irreversible, EC 5.3.1.24
   N 5 Phospho D ribosyl anthranilate → 1 2 Carboxyphenylamino 1 deoxy D ribulose 5 phosphate  (cytosol)
   Genes: TRP1

38. indole 3 glycerol phosphate synthase, EC 4.1.1.48
   1 2 Carboxyphenylamino 1 deoxy D ribulose 5 phosphate + H → C 3 Indolyl glycerol 3 phosphate + CO2 + H2O  (cytosol)
   Genes: TRP3

39. tryptophan synthase indoleglycerol phosphate, EC 4.2.1.20
   C 3 Indolyl glycerol 3 phosphate + L Serine → Glyceraldehyde 3 phosphate + H2O + L Tryptophan  (cytosol)
   Genes: TRP5

40. L Tryptophanoxygen 2 3 oxidoreductase decyclizing, EC 1.13.11.11
   O2 + L Tryptophan → L Formylkynurenine  (cytosol)
   Genes: BNA2

41. N Formyl L kynurenine amidohydrolase, EC 3.5.1.9
   L Formylkynurenine + H2O → L Kynurenine + Formate + H  (cytosol)
   Genes: BNA7

42. kynureninase, EC 3.7.1.3
   L Kynurenine + H2O → L Alanine + Anthranilate + H  (cytosol)
   Genes: BNA5

43. kynurenine 3 monooxygenase, EC 1.14.13.9
   L Kynurenine + H + Nicotinamide adenine dinucleotide phosphate reduced + O2 → H2O + 3 Hydroxy L kynurenine + NADP+  (cytosol)
   Genes: BNA4

44. 3 Hydroxy L kynurenine hydrolase, EC 3.7.1.3
   H2O + 3 Hydroxy L kynurenine → 3 Hydroxyanthranilate + L Alanine  (cytosol)
   Genes: BNA5

Genes: BNA1, ALD2, ALD3, ALD4, ALD6, ALD5, AMD2, TRP4, CTT1, CTA1, ARO7, ARO2, ARO4, ARO3, ARO1, BNA7, BNA5, TRP3, PDC5, PDC1, PDC6, ARO10, BNA4, DIT2, NCP1, ARO9, ARO8, TYR1, PHA2, TRP1, BNA2, TRP5, DIT1, AAT2, AAT1

Subsystem: Tyrosine  Tryptophan  and Phenylalanine Metabolism